MNXR206621: reaction in the MetaNetX namespace

Reaction: propanoyl-CoA (MNXM1364266) + 4(R),8-dimethyl-nonanoyl-CoA (MNXM1560344) = 3-oxo-(2S,6R,10R)-trimethyl-hendecanoyl-CoA (MNXM1560422) + CoA (MNXM727276)
Mass and charge balanced.
Compounds:
- propanoyl-CoA (MNXM1364266; chebi:57392), C24H36N7O17P3S, charge -4, SMILES CCC(=O)SCCNC(=O)CCNC(=O)[C@H](O)C(C)(C)COP(=O)([O-])OP(=O)([O-])OC[C@H]1O[C@@H](N2C=NC3=C2N=CN=C3N)[C@H](O)[C@@H]1OP(=O)([O-])[O-]
- 4(R),8-dimethyl-nonanoyl-CoA (MNXM1560344; vmhM:CE4805), C32H52N7O17P3S, charge -4, SMILES CC(C)CCC[C@H](C)CCC(=O)SCCN=C([O-])CCN=C([O-])[C@@H](O)C(C)(C)COP(=O)(O)OP(=O)(O)OC[C@@H]1O[C@H](N2C=NC3=C(N)N=CN=C32)[C@@H](O)[C@H]1OP(=O)([O-])[O-]
- 3-oxo-(2S,6R,10R)-trimethyl-hendecanoyl-CoA (MNXM1560422; vmhM:CE5942), C35H56N7O18P3S, charge -4, SMILES CC(C)CCCC(C)CCC(=O)C(C)C(=O)SCCN=C([O-])CCN=C([O-])C(O)C(C)(C)COP(=O)(O)OP(=O)(O)OCC1OC(N2C=NC3=C(N)N=CN=C32)C(O)C1OP(=O)([O-])[O-]
- CoA (MNXM727276; chebi:57287), C21H32N7O16P3S, charge -4, SMILES CC(C)(COP(=O)([O-])OP(=O)([O-])OC[C@H]1O[C@@H](N2C=NC3=C2N=CN=C3N)[C@H](O)[C@@H]1OP(=O)([O-])[O-])[C@@H](O)C(=O)NCCC(=O)NCCS

The same reaction in each source database:
- VMH RE3090X: Coenzyme A + 3-oxo-(2S,6R,10R)-trimethyl-hendecanoyl-CoA => Propanoyl-CoA + 4(R),8-dimethyl-nonanoyl-CoA
